RHEA:46164: NADPH dehydrogenase (quinone)

Enzyme classification: EC 1.6.5.10, NADPH dehydrogenase (quinone); EC 1.6.5.2, NAD(P)H dehydrogenase (quinone)
Equation: a quinone + NADPH + H(+) = a quinol + NADP(+)
Left side:
- a quinone [1,4-benzoquinones]: CHEBI:132124; formula C6O2R4, charge 0; SMILES [1*]C1=C([2*])C(=O)C([3*])=C([4*])C1=O
- NADPH [NADPH(4−)]: CHEBI:57783; formula C21H26N7O17P3, charge -4; SMILES NC(=O)C1=CN([C@@H]2O[C@H](COP(=O)([O-])OP(=O)([O-])OC[C@H]3O[C@@H](n4cnc5c(N)ncnc54)[C@H](OP(=O)([O-])[O-])[C@@H]3O)[C@@H](O)[C@H]2O)C=CC1
- H(+) [hydron]: CHEBI:15378; formula H, charge 1; SMILES [H+]
Right side:
- a quinol [hydroquinones]: CHEBI:24646; formula C6H2O2R4, charge 0; SMILES [1*]c1c([2*])c(O)c([3*])c([4*])c1O
- NADP(+) [NADP(3−)]: CHEBI:58349; formula C21H25N7O17P3, charge -3; SMILES NC(=O)c1ccc[n+]([C@@H]2O[C@H](COP(=O)([O-])OP(=O)([O-])OC[C@H]3O[C@@H](n4cnc5c(N)ncnc54)[C@H](OP(=O)([O-])[O-])[C@@H]3O)[C@@H](O)[C@H]2O)c1
Reaction SMILES (left to right): [1*]C1=C([2*])C(=O)C([3*])=C([4*])C1=O.NC(=O)C1=CN([C@@H]2O[C@H](COP(=O)([O-])OP(=O)([O-])OC[C@H]3O[C@@H](N4C=NC5=C4N=CN=C5N)[C@H](OP(=O)([O-])[O-])[C@@H]3O)[C@@H](O)[C@H]2O)C=CC1.[H+]>>[1*]C1=C(O)C([4*])=C([3*])C(O)=C1[2*].NC(=O)C1=CC=C[N+]([C@@H]2O[C@H](COP(=O)([O-])OP(=O)([O-])OC[C@H]3O[C@@H](N4C=NC5=C4N=CN=C5N)[C@H](OP(=O)([O-])[O-])[C@@H]3O)[C@@H](O)[C@H]2O)=C1
Status: approved, chemically balanced.
Gene Ontology function: GO:0008753 NADPH dehydrogenase (quinone) activity
Cross-references: EcoCyc NQOR-RXN; MetaCyc NQOR-RXN; MetaCyc RXN0-271; KEGG R07359
Specific form of: A + NADPH + H(+) = AH2 + NADP(+) (RHEA:13149); a quinone + AH2 = a quinol + A (RHEA:51920)
General form of 4 reaction(s):
- 1,4-benzoquinone + NADPH + H(+) = hydroquinone + NADP(+) (RHEA:23488)
- ubiquinone-10 + NADPH + H(+) = ubiquinol-10 + NADP(+) (RHEA:61980)
- menadione + NADPH + H(+) = menadiol + NADP(+) (RHEA:63492)
- a 3-demethylubiquinone + NADPH + 2 H(+) = a 3-demethylubiquinol + NADP(+) (RHEA:83239)

Enzymes curated in Swiss-Prot (286 proteins, 171 organisms):
- Arabidopsis thaliana (Mouse-ear cress): At4g36750, Probable NAD(P)H dehydrogenase (quinone) FQR1-like 2 (O23207; by similarity); At4g27270, Probable NAD(P)H dehydrogenase (quinone) FQR1-like 1 (Q6NQE2; by similarity); NQR, NADPH:quinone oxidoreductase (Q9LK88; experimental; PMID:10606758); FQR1, NAD(P)H dehydrogenase (quinone) FQR1 (Q9LSQ5; experimental; PMID:11842161); At5g58800, Probable NAD(P)H dehydrogenase (quinone) FQR1-like 3 (Q9LUX9; by similarity)
- Archaeoglobus fulgidus (strain ATCC 49558 / DSM 4304 / JCM 9628 / NBRC 100126 / VC-16): AF_0343, NAD(P)H dehydrogenase (quinone) (O29904; experimental; PMID:16672604)
- Escherichia coli (strain K12): kefF, Glutathione-regulated potassium-efflux system ancillary protein KefF (P0A754; experimental; PMID:21742892); kefG, Glutathione-regulated potassium-efflux system ancillary protein KefG (P0A756; by sequence model); wrbA, NAD(P)H dehydrogenase (quinone) (P0A8G6; experimental; PMID:16672604); mdaB, NADPH:quinone oxidoreductase MdaB (P0AEY5; experimental; PMID:8611590); chrR, Quinone reductase (P0AGE6; experimental; PMID:14766567); nfsA, NADPH-dependent nitroreductase NfsA (P17117; experimental; PMID:34142705, PMID:8755878); nfsB, NAD(P)H-dependent nitroreductase NfsB (P38489; curator inference; PMID:1472094, PMID:8947835); qorB, Quinone oxidoreductase 2 (P39315; experimental; PMID:18455185)
- Homo sapiens (Human): CBR3, Carbonyl reductase [NADPH] 3 (O75828; physiological direction left-to-right; experimental; PMID:15537833, PMID:18493841, PMID:19841672); NQO1, NAD(P)H dehydrogenase [quinone] 1 (P15559; physiological direction left-to-right; experimental; PMID:9271353); CBR4, 3-oxoacyl-[acyl-carrier-protein] reductase (Q8N4T8; physiological direction left-to-right; experimental; PMID:19000905)
- Kluyveromyces marxianus (Yeast) (Candida kefyr): QOR, NADPH quinone oxidoreductase (Q8NJJ9; experimental; PMID:14536026)
- Pseudomonas putida (strain ATCC 47054 / DSM 6125 / CFBP 8728 / NCIMB 11950 / KT2440): chrR, Quinone reductase (Q88FF8; experimental; PMID:15840577)
- Rattus norvegicus (Rat): Cbr3, Carbonyl reductase [NADPH] 3 (B2GV72; physiological direction left-to-right; by similarity); Nqo1, NAD(P)H dehydrogenase [quinone] 1 (P05982; physiological direction left-to-right; experimental; PMID:1703398, PMID:7862630); Cbr4, 3-oxoacyl-[acyl-carrier-protein] reductase (Q7TS56; physiological direction left-to-right; by similarity)
- Synechocystis sp. (strain ATCC 27184 / PCC 6803 / Kazusa): arsH, NADPH-dependent quinone reductase ArsH (P74312; experimental; PMID:22304305)
- Triphysaria versicolor (Yellow owl's clover): Quinone-oxidoreductase QR2 (Q9AYU0; experimental)
- Acidiphilium cryptum (strain JF-5): Acry_2002, NAD(P)H dehydrogenase (quinone) (A5G020; by sequence model)
- Acidithiobacillus ferrooxidans (strain ATCC 23270 / DSM 14882 / CIP 104768 / NCIMB 8455) (Ferrobacillus ferrooxidans (strain ATCC 23270)): AFE_0460, NAD(P)H dehydrogenase (quinone) (B7J4K3; by sequence model)
- Acidithiobacillus ferrooxidans (strain ATCC 53993 / BNL-5-31) (Leptospirillum ferrooxidans (ATCC 53993)): Lferr_0620, NAD(P)H dehydrogenase (quinone) (B5EMU4; by sequence model)
- Acidovorax ebreus (strain TPSY) (Diaphorobacter sp. (strain TPSY)): Dtpsy_0057, NAD(P)H dehydrogenase (quinone) (B9M9X5; by sequence model)
- Afipia carboxidovorans (strain ATCC 49405 / DSM 1227 / KCTC 32145 / OM5) (Oligotropha carboxidovorans): OCAR_5077, NAD(P)H dehydrogenase (quinone) (B6JBZ6; by sequence model)
- Agrobacterium fabrum (strain C58 / ATCC 33970) (Agrobacterium tumefaciens (strain C58)): Atu1728, NAD(P)H dehydrogenase (quinone) (P58795; by sequence model)
- Alkalilimnicola ehrlichii (strain ATCC BAA-1101 / DSM 17681 / MLHE-1): Mlg_1277, NAD(P)H dehydrogenase (quinone) (Q0A961; by sequence model)
- Aromatoleum aromaticum (strain DSM 19018 / LMG 30748 / EbN1) (Azoarcus sp. (strain EbN1)): AZOSEA12720, NAD(P)H dehydrogenase (quinone) (Q5P5L5; by sequence model)
- Azoarcus olearius: azo2968, NAD(P)H dehydrogenase (quinone) (A1K9S9; by sequence model)
- Azorhizobium caulinodans (strain ATCC 43989 / DSM 5975 / JCM 20966 / LMG 6465 / NBRC 14845 / NCIMB 13405 / ORS 571): AZC_4089, NAD(P)H dehydrogenase (quinone) (A8HRS7; by sequence model)
- Azotobacter vinelandii (strain DJ / ATCC BAA-1303): Avin_00380, NAD(P)H dehydrogenase (quinone) (C1DFX8; by sequence model)
- Beijerinckia indica subsp. indica (strain ATCC 9039 / DSM 1715 / NCIMB 8712): Bind_1932, NAD(P)H dehydrogenase (quinone) (B2IEF8; by sequence model)
- Bos taurus (Bovine): CBR4, 3-oxoacyl-[acyl-carrier-protein] reductase (A4IFA7; physiological direction left-to-right; by similarity)
- Bradyrhizobium diazoefficiens (strain JCM 10833 / BCRC 13528 / IAM 13628 / NBRC 14792 / USDA 110): blr7568, NAD(P)H dehydrogenase (quinone) (Q89D74; by sequence model)
- Bradyrhizobium sp. (strain BTAi1 / ATCC BAA-1182): BBta_1650, NAD(P)H dehydrogenase (quinone) (A5ECG6; by sequence model)
- Bradyrhizobium sp. (strain ORS 278): BRADO6142, NAD(P)H dehydrogenase (quinone) (A4Z0W6; by sequence model)
- Brucella abortus (strain 2308): BAB1_1070, NAD(P)H dehydrogenase (quinone) (Q2YQ23; by sequence model)
- Brucella abortus (strain S19): BAbS19_I09910, NAD(P)H dehydrogenase (quinone) (B2S5Q9; by sequence model)
- Brucella abortus biovar 1 (strain 9-941): BruAb1_1054, NAD(P)H dehydrogenase (quinone) (Q57D82; by sequence model)
- Brucella anthropi (strain ATCC 49188 / DSM 6882 / CCUG 24695 / JCM 21032 / LMG 3331 / NBRC 15819 / NCTC 12168 / Alc 37) (Ochrobactrum anthropi): Oant_2136, NAD(P)H dehydrogenase (quinone) (A6X0U8; by sequence model)
- Brucella canis (strain ATCC 23365 / NCTC 10854 / RM-666): BCAN_A1063, NAD(P)H dehydrogenase (quinone) (A9M560; by sequence model)
- Brucella melitensis biotype 1 (strain ATCC 23456 / CCUG 17765 / NCTC 10094 / 16M): BMEI0936, NAD(P)H dehydrogenase (quinone) (Q8YH68; by sequence model)
- Brucella melitensis biotype 2 (strain ATCC 23457): BMEA_A1089, NAD(P)H dehydrogenase (quinone) (C0RJ23; by sequence model)
- Brucella ovis (strain ATCC 25840 / 63/290 / NCTC 10512): BOV_1014, NAD(P)H dehydrogenase (quinone) (A5VQI8; by sequence model)
- Brucella suis (strain ATCC 23445 / NCTC 10510): BSUIS_A1092, NAD(P)H dehydrogenase (quinone) (B0CGJ9; by sequence model)
- Brucella suis biovar 1 (strain 1330): BR1049, NAD(P)H dehydrogenase (quinone) (Q8G0P0; by sequence model)
- Burkholderia ambifaria (strain ATCC BAA-244 / DSM 16087 / CCUG 44356 / LMG 19182 / AMMD) (Burkholderia cepacia (strain AMMD)): Bamb_6077, NAD(P)H dehydrogenase (quinone) (Q0B2K2; by sequence model)
- Burkholderia ambifaria (strain MC40-6): BamMC406_5841, NAD(P)H dehydrogenase (quinone) (B1Z3G9; by sequence model)
- Burkholderia cenocepacia (strain ATCC BAA-245 / DSM 16553 / LMG 16656 / NCTC 13227 / J2315 / CF5610) (Burkholderia cepacia (strain J2315)): BceJ2315_63650, NAD(P)H dehydrogenase (quinone) (B4EPK7; by sequence model)
- Burkholderia cenocepacia (strain HI2424): Bcen2424_6131, NAD(P)H dehydrogenase (quinone) (A0KCF0; by sequence model)
- Burkholderia lata (strain ATCC 17760 / DSM 23089 / LMG 22485 / NCIMB 9086 / R18194 / 383): Bcep18194_C7634, NAD(P)H dehydrogenase (quinone) (Q39LI8; by sequence model)
- Burkholderia multivorans (strain ATCC 17616 / 249): Bmul_6057, NAD(P)H dehydrogenase (quinone) (A9AT43; by sequence model)
- Burkholderia orbicola (strain AU 1054): Bcen_5766, NAD(P)H dehydrogenase (quinone) (Q1BIC1; by sequence model)
- Burkholderia orbicola (strain MC0-3): Bcenmc03_6613, NAD(P)H dehydrogenase (quinone) (B1KBY1; by sequence model)
- Burkholderia vietnamiensis (strain G4 / LMG 22486) (Burkholderia cepacia (strain R1808)): Bcep1808_6600, NAD(P)H dehydrogenase (quinone) (A4JT91; by sequence model)
- Candida albicans (strain SC5314 / ATCC MYA-2876) (Yeast): PST1, NAD(P)H quinone oxidoreductase PST1 (A0A1D8PHR5; curator inference; PMID:26325183); PST3, NAD(P)H quinone oxidoreductase PST3 (A0A1D8PT02; curator inference; PMID:26325183); YCP4, NAD(P)H quinone oxidoreductase YCP4 (A0A1D8PT03; curator inference; PMID:26325183); PST2, NAD(P)H quinone oxidoreductase PST2 (Q59Y37; curator inference; PMID:26325183)
- Caulobacter sp. (strain K31): Caul_4332, NAD(P)H dehydrogenase (quinone) (B0SZC3; by sequence model)
- Caulobacter vibrioides (strain ATCC 19089 / CIP 103742 / CB 15) (Caulobacter crescentus): CC_0791, NAD(P)H dehydrogenase (quinone) (Q9AA17; by sequence model)
- Caulobacter vibrioides (strain NA1000 / CB15N) (Caulobacter crescentus): CCNA_00833, NAD(P)H dehydrogenase (quinone) (B8H1H5; by sequence model)
- Cavia porcellus (Guinea pig): NQO1, NAD(P)H dehydrogenase [quinone] 1 (Q8CHK7; physiological direction left-to-right; by similarity)
- Chelativorans sp. (strain BNC1): Meso_1341, NAD(P)H dehydrogenase (quinone) (Q11IN8; by sequence model)
- Chromohalobacter israelensis (strain ATCC BAA-138 / DSM 3043 / CIP 106854 / NCIMB 13768 / 1H11) (Chromohalobacter salexigens): Csal_1148, NAD(P)H dehydrogenase (quinone) (Q1QYF4; by sequence model)
- Citrobacter koseri (strain ATCC BAA-895 / CDC 4225-83 / SGSC4696): CKO_02047, NAD(P)H dehydrogenase (quinone) (A8AI59; by sequence model); kefF, Glutathione-regulated potassium-efflux system ancillary protein KefF (A8ALQ5; by sequence model); kefG, Glutathione-regulated potassium-efflux system ancillary protein KefG (A8AQP1; by sequence model)
- Cronobacter sakazakii (strain ATCC BAA-894) (Enterobacter sakazakii): kefG, Glutathione-regulated potassium-efflux system ancillary protein KefG (A7ME22; by sequence model)
- Cupriavidus metallidurans (strain ATCC 43123 / DSM 2839 / NBRC 102507 / CH34) (Ralstonia metallidurans): Rmet_4096, NAD(P)H dehydrogenase (quinone) (Q1LFW3; by sequence model)
- Deinococcus radiodurans (strain ATCC 13939 / DSM 20539 / JCM 16871 / CCUG 27074 / LMG 4051 / NBRC 15346 / NCIMB 9279 / VKM B-1422 / R1): DR_A0214, NAD(P)H dehydrogenase (quinone) (Q9RYU4; by similarity)
- Dictyostelium discoideum (Social amoeba): rtn4ip1, NAD(P)H oxidoreductase RTN4IP1, mitochondrial (Q54II4; by similarity)
- Drosophila melanogaster (Fruit fly): Rtn4ip1, NAD(P)H oxidoreductase RTN4IP1, mitochondrial (Q8IPZ3; by similarity)
- Enterobacter cloacae: nfsB, NAD(P)H-dependent nitroreductase NfsB (Q01234; curator inference; PMID:1999405)
- Enterobacter sp. (strain 638): kefF, Glutathione-regulated potassium-efflux system ancillary protein KefF (A4W6F2; by sequence model); Ent638_1516, NAD(P)H dehydrogenase (quinone) (A4W916; by sequence model); kefG, Glutathione-regulated potassium-efflux system ancillary protein KefG (A4WFE5; by sequence model)
- Erwinia tasmaniensis (strain DSM 17950 / CFBP 7177 / CIP 109463 / NCPPB 4357 / Et1/99): kefG, Glutathione-regulated potassium-efflux system ancillary protein KefG (B2VK48; by sequence model)
- Escherichia coli (strain 55989 / EAEC): kefF, Glutathione-regulated potassium-efflux system ancillary protein KefF (B7L4G9; by sequence model); kefG, Glutathione-regulated potassium-efflux system ancillary protein KefG (B7L4M8; by sequence model); EC55989_1114, NAD(P)H dehydrogenase (quinone) (B7LFB3; by sequence model)
- Escherichia coli (strain ATCC 8739 / DSM 1576 / NBRC 3972 / NCIMB 8545 / WDCM 00012 / Crooks): kefG, Glutathione-regulated potassium-efflux system ancillary protein KefG (B1IPB3; by sequence model); kefF, Glutathione-regulated potassium-efflux system ancillary protein KefF (B1IRD0; by sequence model); EcolC_2591, NAD(P)H dehydrogenase (quinone) (B1IV93; by sequence model)
- Escherichia coli (strain K12 / DH10B): kefG, Glutathione-regulated potassium-efflux system ancillary protein KefG (B1X6K1; by sequence model); ECDH10B_1076, NAD(P)H dehydrogenase (quinone) (B1X9C5; by sequence model); kefF, Glutathione-regulated potassium-efflux system ancillary protein KefF (B1XC47; by sequence model)
- Escherichia coli (strain K12 / MC4100 / BW2952): kefF, Glutathione-regulated potassium-efflux system ancillary protein KefF (C4ZPX2; by sequence model); BWG_0858, NAD(P)H dehydrogenase (quinone) (C4ZQD2; by sequence model); kefG, Glutathione-regulated potassium-efflux system ancillary protein KefG (C4ZUK7; by sequence model)
- Escherichia coli (strain SE11): kefF, Glutathione-regulated potassium-efflux system ancillary protein KefF (B6HYZ7; by sequence model); kefG, Glutathione-regulated potassium-efflux system ancillary protein KefG (B6I2R0; by sequence model); ECSE_1066, NAD(P)H dehydrogenase (quinone) (B6I980; by sequence model)
- Escherichia coli (strain SMS-3-5 / SECEC): kefF, Glutathione-regulated potassium-efflux system ancillary protein KefF (B1LFY0; by sequence model); EcSMS35_2120, NAD(P)H dehydrogenase (quinone) (B1LJ00; by sequence model)
- Escherichia coli (strain UTI89 / UPEC): kefG, Glutathione-regulated potassium-efflux system ancillary protein KefG (Q1R5T1; by sequence model); UTI89_C1067, NAD(P)H dehydrogenase (quinone) (Q1RDL3; by sequence model); kefF, Glutathione-regulated potassium-efflux system ancillary protein KefF (Q1RGF2; by sequence model)
- Escherichia coli O127:H6 (strain E2348/69 / EPEC): kefF, Glutathione-regulated potassium-efflux system ancillary protein KefF (B7UI92; by sequence model); kefG, Glutathione-regulated potassium-efflux system ancillary protein KefG (B7UK62; by sequence model); E2348C_1055, NAD(P)H dehydrogenase (quinone) (B7UNY7; by sequence model)
- Escherichia coli O139:H28 (strain E24377A / ETEC): kefF, Glutathione-regulated potassium-efflux system ancillary protein KefF (A7ZHD9; by sequence model); EcE24377A_1122, NAD(P)H dehydrogenase (quinone) (A7ZKA9; by sequence model); kefG, Glutathione-regulated potassium-efflux system ancillary protein KefG (A7ZSM7; by sequence model)
- Escherichia coli O157:H7: kefG, Glutathione-regulated potassium-efflux system ancillary protein KefG (P0A758; by sequence model); mdaB, NADPH:quinone oxidoreductase MdaB (P0AEY7; by similarity); chrR, Quinone reductase (P0AGE7; by similarity); Z1423/Z1504, NAD(P)H dehydrogenase (quinone) (Q8X4B4; by sequence model); kefF, Glutathione-regulated potassium-efflux system ancillary protein KefF (Q8XA24; by sequence model)
- Escherichia coli O157:H7 (strain EC4115 / EHEC): kefG, Glutathione-regulated potassium-efflux system ancillary protein KefG (B5YTQ8; by sequence model); ECH74115_1242, NAD(P)H dehydrogenase (quinone) (B5YU47; by sequence model); kefF, Glutathione-regulated potassium-efflux system ancillary protein KefF (B5YZ82; by sequence model)
- Escherichia coli O17:K52:H18 (strain UMN026 / ExPEC): ECUMN_1186, NAD(P)H dehydrogenase (quinone) (B7N3F9; by sequence model); kefF, Glutathione-regulated potassium-efflux system ancillary protein KefF (B7N7S1; by sequence model); kefG, Glutathione-regulated potassium-efflux system ancillary protein KefG (B7NDW0; by sequence model)
- Escherichia coli O1:K1 / APEC: kefF, Glutathione-regulated potassium-efflux system ancillary protein KefF (A1A795; by sequence model); Ecok1_09050, NAD(P)H dehydrogenase (quinone) (A1A9Q9; by sequence model); kefG, Glutathione-regulated potassium-efflux system ancillary protein KefG (A1AGN7; by sequence model)
- Escherichia coli O45:K1 (strain S88 / ExPEC): kefF, Glutathione-regulated potassium-efflux system ancillary protein KefF (B7MAG9; by sequence model); kefG, Glutathione-regulated potassium-efflux system ancillary protein KefG (B7MCW7; by sequence model); ECS88_1018, NAD(P)H dehydrogenase (quinone) (B7MIE9; by sequence model)
- Escherichia coli O6:H1 (strain CFT073 / ATCC 700928 / UPEC): kefF, Glutathione-regulated potassium-efflux system ancillary protein KefF (P0A755; by sequence model); kefG, Glutathione-regulated potassium-efflux system ancillary protein KefG (P0A757; by sequence model); c1140, NAD(P)H dehydrogenase (quinone) (P0A8G7; by sequence model); mdaB, NADPH:quinone oxidoreductase MdaB (P0AEY6; by similarity)
- Escherichia coli O6:K15:H31 (strain 536 / UPEC): kefG, Glutathione-regulated potassium-efflux system ancillary protein KefG (Q0TCA9; by sequence model); ECP_1003, NAD(P)H dehydrogenase (quinone) (Q0TJ63; by sequence model); kefF, Glutathione-regulated potassium-efflux system ancillary protein KefF (Q0TLU3; by sequence model)
- Escherichia coli O7:K1 (strain IAI39 / ExPEC): kefF, Glutathione-regulated potassium-efflux system ancillary protein KefF (B7NHF0; by sequence model); ECIAI39_2150, NAD(P)H dehydrogenase (quinone) (B7NLC1; by sequence model); kefG, Glutathione-regulated potassium-efflux system ancillary protein KefG (B7NMB9; by sequence model)
- Escherichia coli O8 (strain IAI1): kefF, Glutathione-regulated potassium-efflux system ancillary protein KefF (B7M0E3; by sequence model); kefG, Glutathione-regulated potassium-efflux system ancillary protein KefG (B7M1Q3; by sequence model); ECIAI1_1048, NAD(P)H dehydrogenase (quinone) (B7M8Y8; by sequence model)
- Escherichia coli O81 (strain ED1a): kefF, Glutathione-regulated potassium-efflux system ancillary protein KefF (B7MNQ3; by sequence model); kefG, Glutathione-regulated potassium-efflux system ancillary protein KefG (B7N1D3; by sequence model)
- Escherichia coli O9:H4 (strain HS): kefF, Glutathione-regulated potassium-efflux system ancillary protein KefF (A7ZVZ8; by sequence model); EcHS_A1117, NAD(P)H dehydrogenase (quinone) (A7ZYV7; by sequence model); kefG, Glutathione-regulated potassium-efflux system ancillary protein KefG (A8A5F9; by sequence model)
- Escherichia fergusonii (strain ATCC 35469 / DSM 13698 / CCUG 18766 / IAM 14443 / JCM 21226 / LMG 7866 / NBRC 102419 / NCTC 12128 / CDC 0568-73): EFER_1155, NAD(P)H dehydrogenase (quinone) (B7LP27; by sequence model); kefG, Glutathione-regulated potassium-efflux system ancillary protein KefG (B7LS58; by sequence model); kefF, Glutathione-regulated potassium-efflux system ancillary protein KefF (B7LVT7; by sequence model)
- Geobacter metallireducens (strain ATCC 53774 / DSM 7210 / GS-15): Gmet_0771, NAD(P)H dehydrogenase (quinone) (Q39XL1; by sequence model)
- Geobacter sulfurreducens (strain ATCC 51573 / DSM 12127 / PCA): GSU0804, NAD(P)H dehydrogenase (quinone) (Q74F05; by sequence model)
- Geotalea daltonii (strain DSM 22248 / JCM 15807 / FRC-32) (Geobacter daltonii): Geob_3294, NAD(P)H dehydrogenase (quinone) (B9M4V3; by sequence model)
- Geotalea uraniireducens (strain Rf4) (Geobacter uraniireducens): Gura_2508, NAD(P)H dehydrogenase (quinone) (A5G4G8; by sequence model)
- Gluconacetobacter diazotrophicus (strain ATCC 49037 / DSM 5601 / CCUG 37298 / CIP 103539 / LMG 7603 / PAl5): GDI1484, NAD(P)H dehydrogenase (quinone) (A9HFY5; by sequence model)
- Haemophilus influenzae (strain ATCC 51907 / DSM 11121 / KW20 / Rd): mdaB, NADPH:quinone oxidoreductase MdaB (P44803; by similarity)
- Halorhodospira halophila (strain DSM 244 / SL1) (Ectothiorhodospira halophila (strain DSM 244 / SL1)): Hhal_0608, NAD(P)H dehydrogenase (quinone) (A1WUN2; by sequence model)
- Hydrogenovibrio crunogenus (strain DSM 25203 / XCL-2) (Thiomicrospira crunogena): Tcr_1010, NAD(P)H dehydrogenase (quinone) (Q31GW8; by sequence model)
- Klebsiella aerogenes (Enterobacter aerogenes): kefF, Glutathione-regulated potassium-efflux system ancillary protein KefF (Q9X755; by sequence model)
- Klebsiella variicola (strain 342) (Klebsiella pneumoniae): KPK_3530, NAD(P)H dehydrogenase (quinone) (B5XXP0; by sequence model); kefF, Glutathione-regulated potassium-efflux system ancillary protein KefF (B5Y1Z9; by sequence model)
- Marinobacter nauticus (strain ATCC 700491 / DSM 11845 / VT8) (Marinobacter aquaeolei): Maqu_3134, NAD(P)H dehydrogenase (quinone) (A1U5D9; by sequence model)
- Marinomonas sp. (strain MWYL1): Mmwyl1_4139, NAD(P)H dehydrogenase (quinone) (A6W2V6; by sequence model)
- Methanosarcina acetivorans (strain ATCC 35395 / DSM 2834 / JCM 12185 / C2A): MA_1189, NAD(P)H dehydrogenase (quinone) (P58796; by sequence model)
- Methanosarcina barkeri (strain Fusaro / DSM 804): Mbar_A1914, NAD(P)H dehydrogenase (quinone) (Q46B88; by sequence model)
- Methanosarcina mazei (strain ATCC BAA-159 / DSM 3647 / Goe1 / Go1 / JCM 11833 / OCM 88) (Methanosarcina frisia): MM_2224, NAD(P)H dehydrogenase (quinone) (Q8PUV4; by sequence model)
- Methylobacterium radiotolerans (strain ATCC 27329 / DSM 1819 / JCM 2831 / NBRC 15690 / NCIMB 10815 / 0-1): Mrad2831_3831, NAD(P)H dehydrogenase (quinone) (B1LY35; by sequence model)
- Methylobacterium sp. (strain 4-46): M446_2368, NAD(P)H dehydrogenase (quinone) (B0UFU2; by sequence model)
- Methylocella silvestris (strain DSM 15510 / CIP 108128 / LMG 27833 / NCIMB 13906 / BL2): Msil_3216, NAD(P)H dehydrogenase (quinone) (B8EMJ5; by sequence model)
- Methylorubrum extorquens (strain CM4 / NCIMB 13688) (Methylobacterium extorquens): Mchl_4647, NAD(P)H dehydrogenase (quinone) (B7KQ28; by sequence model)
- Methylorubrum extorquens (strain PA1) (Methylobacterium extorquens): Mext_4280, NAD(P)H dehydrogenase (quinone) (A9VY95; by sequence model)
- Methylorubrum populi (strain ATCC BAA-705 / NCIMB 13946 / BJ001) (Methylobacterium populi): Mpop_4797, NAD(P)H dehydrogenase (quinone) (B1ZJX9; by sequence model)
- Mus musculus (Mouse): Nqo1, NAD(P)H dehydrogenase [quinone] 1 (Q64669; physiological direction left-to-right; by similarity); Cbr3, Carbonyl reductase [NADPH] 3 (Q8K354; physiological direction left-to-right; by similarity); Cbr4, 3-oxoacyl-[acyl-carrier-protein] reductase (Q91VT4; physiological direction left-to-right; by similarity)
- Mycobacterium tuberculosis (strain ATCC 25618 / H37Rv): lpdA, NAD(P)H dehydrogenase (quinone) (P9WHH7)
- Mycobacterium tuberculosis (strain CDC 1551 / Oshkosh): lpdA, NAD(P)H dehydrogenase (quinone) (P9WHH6)
- Nitrobacter winogradskyi (strain ATCC 25391 / DSM 10237 / CIP 104748 / NCIMB 11846 / Nb-255): Nwi_0978, NAD(P)H dehydrogenase (quinone) (Q3SU01; by sequence model)
- Nitrosococcus oceani (strain ATCC 19707 / BCRC 17464 / JCM 30415 / NCIMB 11848 / C-107): Noc_2414, NAD(P)H dehydrogenase (quinone) (Q3J8H5; by sequence model)
- Oryza sativa subsp. japonica (Rice): Os01g0954000, Probable NADPH:quinone oxidoreductase 2 (Q941Y8); Os01g0953600, Probable NADPH:quinone oxidoreductase 1 (Q941Z0)
- Paraburkholderia phymatum (strain DSM 17167 / CIP 108236 / LMG 21445 / STM815) (Burkholderia phymatum): Bphy_3669, NAD(P)H dehydrogenase (quinone) (B2JML0; by sequence model)
- Paraburkholderia phytofirmans (strain DSM 17436 / LMG 22146 / PsJN) (Burkholderia phytofirmans): Bphyt_6351, NAD(P)H dehydrogenase (quinone) (B2T8L2; by sequence model)
- Paracoccus denitrificans (strain Pd 1222): Pden_4564, NAD(P)H dehydrogenase (quinone) (A1BAT3; by sequence model)
- Parvibaculum lavamentivorans (strain DS-1 / DSM 13023 / NCIMB 13966): Plav_2222, NAD(P)H dehydrogenase (quinone) (A7HVA3; by sequence model)
- Pectobacterium atrosepticum (strain SCRI 1043 / ATCC BAA-672) (Erwinia carotovora subsp. atroseptica): kefG, Glutathione-regulated potassium-efflux system ancillary protein KefG (Q6CZU4; by sequence model)
- Pectobacterium carotovorum subsp. carotovorum (strain PC1): kefG, Glutathione-regulated potassium-efflux system ancillary protein KefG (C6DG98; by sequence model)
- Photorhabdus laumondii subsp. laumondii (strain DSM 15139 / CIP 105565 / TT01) (Photorhabdus luminescens subsp. laumondii): plu1964, NAD(P)H dehydrogenase (quinone) (Q7N5I5; by sequence model)
- Pongo abelii (Sumatran orangutan) (Pongo pygmaeus abelii): NQO1, NAD(P)H dehydrogenase [quinone] 1 (Q5RD31; physiological direction left-to-right; by similarity)
- Pseudomonas aeruginosa (strain ATCC 15692 / DSM 22644 / CIP 104116 / JCM 14847 / LMG 12228 / 1C / PRS 101 / PAO1): PA0949, NAD(P)H dehydrogenase (quinone) (Q9I509; by similarity)
- Pseudomonas putida (Arthrobacter siderocapsulatus): chrR, Quinone reductase (Q93T20; by similarity)
- Rhizobium johnstonii (strain DSM 114642 / LMG 32736 / 3841) (Rhizobium leguminosarum bv. viciae): RL1951, NAD(P)H dehydrogenase (quinone) (Q1MHW6; by sequence model)
- Rhizobium meliloti (strain 1021) (Ensifer meliloti) (Sinorhizobium meliloti): R01635, NAD(P)H dehydrogenase (quinone) 1 (Q92PU3; by sequence model); RA1061, NAD(P)H dehydrogenase (quinone) 3 (Q92Y27; by sequence model); RA0183, NAD(P)H dehydrogenase (quinone) 2 (Q930L2; by sequence model)
- Rhizobium rhizogenes (strain K84 / ATCC BAA-868) (Agrobacterium radiobacter): Arad_2057, NAD(P)H dehydrogenase (quinone) (B9JEB9; by sequence model)
- Rhizorhabdus wittichii (strain DSM 6014 / CCUG 31198 / JCM 15750 / NBRC 105917 / EY 4224 / RW1) (Sphingomonas wittichii): Swit_2810, NAD(P)H dehydrogenase (quinone) (A5VA47; by sequence model)
- Rhodopseudomonas palustris (strain ATCC BAA-98 / CGA009): RPA0909, NAD(P)H dehydrogenase (quinone) (Q6NBB9; by sequence model)
- Rhodopseudomonas palustris (strain BisA53): RPE_0710, NAD(P)H dehydrogenase (quinone) (Q07TR7; by sequence model)
- Rhodopseudomonas palustris (strain BisB18): RPC_0784, NAD(P)H dehydrogenase (quinone) (Q21B81; by sequence model)
- Rhodopseudomonas palustris (strain BisB5): RPD_4352, NAD(P)H dehydrogenase (quinone) (Q130C0; by sequence model)
- Rhodopseudomonas palustris (strain HaA2): RPB_4506, NAD(P)H dehydrogenase (quinone) (Q2IRH1; by sequence model)
- Rhodopseudomonas palustris (strain TIE-1): Rpal_0979, NAD(P)H dehydrogenase (quinone) (B3QFA1; by sequence model)
- Rhodospirillum centenum (strain ATCC 51521 / SW): RC1_1936, NAD(P)H dehydrogenase (quinone) (B6ITN1; by sequence model)
- Rhodospirillum rubrum (strain ATCC 11170 / ATH 1.1.1 / DSM 467 / LMG 4362 / NCIMB 8255 / S1): Rru_A0373, NAD(P)H dehydrogenase (quinone) (Q2RXG7; by sequence model)
- Salmonella agona (strain SL483): SeAg_B1078, NAD(P)H dehydrogenase (quinone) (B5F202; by sequence model); kefF, Glutathione-regulated potassium-efflux system ancillary protein KefF (B5F766; by sequence model); kefG, Glutathione-regulated potassium-efflux system ancillary protein KefG (B5F8H0; by sequence model)
- Salmonella arizonae (strain ATCC BAA-731 / CDC346-86 / RSK2980): SARI_01881, NAD(P)H dehydrogenase (quinone) (A9MH45; by sequence model); kefF, Glutathione-regulated potassium-efflux system ancillary protein KefF (A9MQG7; by sequence model)
- Salmonella choleraesuis (strain SC-B67): kefG, Glutathione-regulated potassium-efflux system ancillary protein KefG (Q57J14; by sequence model); kefF, Glutathione-regulated potassium-efflux system ancillary protein KefF (Q57TH5; by sequence model)
- Salmonella dublin (strain CT_02021853): kefF, Glutathione-regulated potassium-efflux system ancillary protein KefF (B5FI28; by sequence model); kefG, Glutathione-regulated potassium-efflux system ancillary protein KefG (B5FJN2; by sequence model); SeD_A1194, NAD(P)H dehydrogenase (quinone) (B5FR47; by sequence model)
- Salmonella enteritidis PT4 (strain P125109): SEN0983, NAD(P)H dehydrogenase (quinone) (B5R056; by sequence model); kefF, Glutathione-regulated potassium-efflux system ancillary protein KefF (B5R1S3; by sequence model); kefG, Glutathione-regulated potassium-efflux system ancillary protein KefG (B5R2A9; by sequence model)
- Salmonella gallinarum (strain 287/91 / NCTC 13346): SG1008, NAD(P)H dehydrogenase (quinone) (B5R6H0; by sequence model); kefF, Glutathione-regulated potassium-efflux system ancillary protein KefF (B5RGB7; by sequence model); kefG, Glutathione-regulated potassium-efflux system ancillary protein KefG (B5RGZ7; by sequence model)
- Salmonella heidelberg (strain SL476): SeHA_C1229, NAD(P)H dehydrogenase (quinone) (B4TEP2; by sequence model); kefF, Glutathione-regulated potassium-efflux system ancillary protein KefF (B4TII5; by sequence model); kefG, Glutathione-regulated potassium-efflux system ancillary protein KefG (B4TKN3; by sequence model)
- Salmonella newport (strain SL254): kefG, Glutathione-regulated potassium-efflux system ancillary protein KefG (B4SUV8; by sequence model); SNSL254_A1214, NAD(P)H dehydrogenase (quinone) (B4T2V2; by sequence model); kefF, Glutathione-regulated potassium-efflux system ancillary protein KefF (B4T6L1; by sequence model)
- Salmonella paratyphi A (strain AKU_12601): SSPA1609, NAD(P)H dehydrogenase (quinone) (B5BBG6; by sequence model); kefG, Glutathione-regulated potassium-efflux system ancillary protein KefG (B5BH04; by sequence model)
- Salmonella paratyphi A (strain ATCC 9150 / SARB42): SPA1731, NAD(P)H dehydrogenase (quinone) (Q5PG91; by sequence model); kefG, Glutathione-regulated potassium-efflux system ancillary protein KefG (Q5PL20; by sequence model)
- Salmonella paratyphi B (strain ATCC BAA-1250 / SPB7): kefG, Glutathione-regulated potassium-efflux system ancillary protein KefG (A9MT18; by sequence model); SPAB_02430, NAD(P)H dehydrogenase (quinone) (A9N6R4; by sequence model)
- Salmonella paratyphi C (strain RKS4594): kefG, Glutathione-regulated potassium-efflux system ancillary protein KefG (C0Q0D4; by sequence model); kefF, Glutathione-regulated potassium-efflux system ancillary protein KefF (C0Q4M9; by sequence model); SPC_2630, NAD(P)H dehydrogenase (quinone) (C0Q886; by sequence model)
- Salmonella schwarzengrund (strain CVM19633): SeSA_A1183, NAD(P)H dehydrogenase (quinone) (B4TSN0; by sequence model); kefF, Glutathione-regulated potassium-efflux system ancillary protein KefF (B4TWT0; by sequence model); kefG, Glutathione-regulated potassium-efflux system ancillary protein KefG (B4TXG0; by sequence model)
- Salmonella typhi: kefG, Glutathione-regulated potassium-efflux system ancillary protein KefG (P65511; by sequence model); STY1155, NAD(P)H dehydrogenase (quinone) (Q8Z7N9; by sequence model); kefF, Glutathione-regulated potassium-efflux system ancillary protein KefF (Q8Z9K1; by sequence model)
- Salmonella typhimurium (strain LT2 / SGSC1412 / ATCC 700720): kefG, Glutathione-regulated potassium-efflux system ancillary protein KefG (P65510; by sequence model); STM1119, NAD(P)H dehydrogenase (quinone) (Q8ZQ40; by sequence model); kefF, Glutathione-regulated potassium-efflux system ancillary protein KefF (Q8ZRW3; by sequence model)
- Serratia proteamaculans (strain 568): Spro_1813, NAD(P)H dehydrogenase (quinone) (A8GCS6; by sequence model); kefG, Glutathione-regulated potassium-efflux system ancillary protein KefG (A8GKL4; by sequence model)
- Shigella boydii serotype 18 (strain CDC 3083-94 / BS512): kefF, Glutathione-regulated potassium-efflux system ancillary protein KefF (B2U254; by sequence model)
- Shigella boydii serotype 4 (strain Sb227): kefF, Glutathione-regulated potassium-efflux system ancillary protein KefF (Q326I7; by sequence model)
- Shigella dysenteriae serotype 1 (strain Sd197): kefG, Glutathione-regulated potassium-efflux system ancillary protein KefG (Q32B14; by sequence model); SDY_0980, NAD(P)H dehydrogenase (quinone) (Q32HQ6; by sequence model); kefF, Glutathione-regulated potassium-efflux system ancillary protein KefF (Q32K50; by sequence model)
- Shigella flexneri: SF1008, NAD(P)H dehydrogenase (quinone) (P0A8G8; by sequence model); chrR, Quinone reductase (P0AGE8; by similarity); kefG, Glutathione-regulated potassium-efflux system ancillary protein KefG (Q83PX9; by sequence model); kefF, Glutathione-regulated potassium-efflux system ancillary protein KefF (Q83SQ4; by sequence model)
- Shigella flexneri serotype 5b (strain 8401): kefG, Glutathione-regulated potassium-efflux system ancillary protein KefG (Q0SZW5; by sequence model); SFV_1016, NAD(P)H dehydrogenase (quinone) (Q0T630; by sequence model); kefF, Glutathione-regulated potassium-efflux system ancillary protein KefF (Q0T8E9; by sequence model)
- Shigella sonnei (strain Ss046): SSON_1014, NAD(P)H dehydrogenase (quinone) (Q3Z3B7; by sequence model); kefF, Glutathione-regulated potassium-efflux system ancillary protein KefF (Q3Z5W3; by sequence model)
- Sinorhizobium fredii (strain NBRC 101917 / NGR234): NGR_c14790, NAD(P)H dehydrogenase (quinone) (C3MCH2; by sequence model)
- Solanum tuberosum (Potato): NAD(P)H:quinone oxidoreductase (Q8H9D2)
- Solidesulfovibrio magneticus (strain ATCC 700980 / DSM 13731 / RS-1) (Desulfovibrio magneticus): DMR_02110, NAD(P)H dehydrogenase (quinone) (C4XGC2; by sequence model)
- Syntrophobacter fumaroxidans (strain DSM 10017 / MPOB): Sfum_3387, NAD(P)H dehydrogenase (quinone) (A0LNQ8; by sequence model)
- Syntrophus aciditrophicus (strain SB): SYNAS_03520, NAD(P)H dehydrogenase (quinone) (Q2LPM7; by sequence model)
- Tolumonas auensis (strain DSM 9187 / NBRC 110442 / TA 4): Tola_0084, NAD(P)H dehydrogenase (quinone) (C4L7R5; by sequence model)
- Trichlorobacter lovleyi (strain ATCC BAA-1151 / DSM 17278 / SZ) (Geobacter lovleyi): Glov_0105, NAD(P)H dehydrogenase (quinone) (B3E9H6; by sequence model)
- Xanthobacter versatilis: Xaut_1023, NAD(P)H dehydrogenase (quinone) (A7IE31; by sequence model)
- Yersinia enterocolitica serotype O:8 / biotype 1B (strain NCTC 13174 / 8081): YE1941, NAD(P)H dehydrogenase (quinone) (A1JMU2; by sequence model); kefG, Glutathione-regulated potassium-efflux system ancillary protein KefG (A1JS77; by sequence model)
- Yersinia pestis: YPO1857, NAD(P)H dehydrogenase (quinone) (Q8ZF61; by sequence model); kefG, Glutathione-regulated potassium-efflux system ancillary protein KefG (Q8ZJC5; by sequence model)
- Yersinia pestis (strain Pestoides F): kefG, Glutathione-regulated potassium-efflux system ancillary protein KefG (A4TGX4; by sequence model); YPDSF_1268, NAD(P)H dehydrogenase (quinone) (A4TK49; by sequence model)
- Yersinia pestis bv. Antiqua (strain Angola): kefG, Glutathione-regulated potassium-efflux system ancillary protein KefG (A9R474; by sequence model); YpAngola_A2043, NAD(P)H dehydrogenase (quinone) (A9R7R8; by sequence model)
- Yersinia pestis bv. Antiqua (strain Antiqua): kefG, Glutathione-regulated potassium-efflux system ancillary protein KefG (Q1C2S8; by sequence model); YPA_1236, NAD(P)H dehydrogenase (quinone) (Q1C8L9; by sequence model)
- Yersinia pestis bv. Antiqua (strain Nepal516): kefG, Glutathione-regulated potassium-efflux system ancillary protein KefG (Q1CCS6; by sequence model); YPN_2266, NAD(P)H dehydrogenase (quinone) (Q1CHD6; by sequence model)
- Yersinia pseudotuberculosis serotype I (strain IP32953): kefG, Glutathione-regulated potassium-efflux system ancillary protein KefG (Q664Q4; by sequence model); YPTB1728, NAD(P)H dehydrogenase (quinone) (Q66BP3; by sequence model)
- Yersinia pseudotuberculosis serotype IB (strain PB1/+): YPTS_1860, NAD(P)H dehydrogenase (quinone) (B2K198; by sequence model); kefG, Glutathione-regulated potassium-efflux system ancillary protein KefG (B2K5P7; by sequence model)
- Yersinia pseudotuberculosis serotype O:1b (strain IP 31758): YpsIP31758_2261, NAD(P)H dehydrogenase (quinone) (A7FJ02; by sequence model); kefG, Glutathione-regulated potassium-efflux system ancillary protein KefG (A7FNQ1; by sequence model)
- Yersinia pseudotuberculosis serotype O:3 (strain YPIII): kefG, Glutathione-regulated potassium-efflux system ancillary protein KefG (B1JIU3; by sequence model); YPK_2363, NAD(P)H dehydrogenase (quinone) (B1JNA9; by sequence model)
- Zymomonas mobilis subsp. mobilis (strain ATCC 31821 / ZM4 / CP4): trpR, NAD(P)H dehydrogenase (quinone) (Q9XBR5; by sequence model)

Literature: PMID:10683249, PMID:9485311, PMID:2226388, PMID:7568029
